A tailoring enzyme of natural product biosynthesis.

Organism: Actinoplanes teichomyceticus
Cluster: Teicoplanin A2-1, Teicoplanin A2-2, Teicoplanin A2-3, Teicoplanin A2-4 (MIBiG BGC0000440)
Cofactors: FAD
Halogenation of various peptidyl-S-carrier in the teicoplanin pathway. The carrier proteins PCP1 and PCP2 are encoded by tcp9, PCP6 by tcp11. Stereochemistry could not be depicted due to incompatibility with validation engine.

Reaction 1: halogenation. Chlorination of carrier-S-L-tyrosine. Substrate together with a carrier protein determine the selectivity. The activity of the L-tyrosine moiety with different carrier proteins in the same pathway could hint at regulatory activities. Carrier proteins: PCP1,2 and 6
  *SC(=O)C(N)Cc1ccc(O)cc1 => *SC(=O)C(N)Cc1ccc(O)c(Cl)c1 (Chlorination in position 3 of carrier-bound L-tyrosine.) [intermediate]
  reaction SMARTS: [#7:1]-[#6:2](-[#6:11](-[#16:13]-[*])=[#8:12])-[#6:3]-[#6:4]1:[#6:10]:[#6:9]:[#6:7](-[#8:8]):[#6:6]:[#6:5]:1>>[#7:1]-[#6:2](-[#6:11](-[#16:13]-[*])=[#8:12])-[#6:3]-[#6:4]1:[#6:10]:[#6:9]:[#6:7](-[#8:8]):[#6:6](-[Cl]):[#6:5]:1
  evidence: Heterologous expression, In vitro assay; doi:10.1039/c7sc00460e

References: doi:10.1039/c7sc00460e, doi:10.1111/febs.15350

The enzyme is Tcp21, Flavin-dependent halogenase (MITE MITE0000562; uniprot Q70AY7, genpept CAE53362.1).